MASP1: pathway-derived functional interactions
Reactome functional interaction network. Organism: Homo sapiens.

- MASP1 acts on [catalysis] C2, C4A, C4B.
- MASP1 is functionally linked, without direction, to [same complex] COLEC10, COLEC11, FCN1, FCN2, FCN3, MASP2, MBL2.